P. falciparum proteins with no orthologs in H. sapiens (part 1 of 4)

Organism: Plasmodium falciparum 3D7
Source: Malaria Parasite Metabolic Pathways (MPMP)

Category: Genetic Information Processing > Translation

Proteins in the map (part 1 of 4):
- PF3D7_0100600: rifin PIR protein
- PF3D7_0100700: Plasmodium exported protein, unknown function, fragment
- PF3D7_0100900: rifin PIR protein
- PF3D7_0101100: exported protein family 4 Plasmodium exported protein (hyp5), unknown function
- PF3D7_0101400: exported protein family 1, pseudogene
- PF3D7_0101600: PIR protein rifin
- PF3D7_0101700: erythrocyte membrane protein 1 (PfEMP1), exon 2, pseudogene
- PF3D7_0101800: stevor PIR protein
- PF3D7_0102500: erythrocyte binding antigen-181
- PF3D7_0103300
- PF3D7_0103500: conserved Plasmodium protein, unknown function
- PF3D7_0103900: parasite-infected erythrocyte surface protein
- PF3D7_0104200: StAR-related lipid transfer protein
- PF3D7_0104500: conserved protein, unknown function
- PF3D7_0104600: conserved Plasmodium protein, unknown function
- PF3D7_0104700: apicomplexan amino acid transporter apiat9, putative
- PF3D7_0104800: apicomplexan amino acid transporter apiat8, putative
- PF3D7_0105200: RAP01
- PF3D7_0105800: cyclin-dependent kinases regulatory subunit, putative
- PF3D7_0106000: conserved Plasmodium protein, unknown function
- PF3D7_0106200: conserved Plasmodium protein, unknown function
- PF3D7_0106500
- PF3D7_0107100
- PF3D7_0107300: conserved plasmodium protein, unknown function
- PF3D7_0107400: ATP synthase-associated protein, putative
- PF3D7_0107900
- PF3D7_0108600: dnaj domain-containing protein, putative
- PF3D7_0108700: secreted ookinete protein, putative
- PF3D7_0109000: photosensitized INA-labeled protein PHIL1
- PF3D7_0109400: tubulin-specific chaperone a, putative
- PF3D7_0110000: conserved Plasmodium protein, unknown function
- PF3D7_0111400: conserved Plasmodium protein, unknown function gametocyte exported protein 19
- PF3D7_0111900: mitochondrial distribution and morphology protein, putative
- PF3D7_0112100: pimms1 protein
- PF3D7_0112800: Plasmodium exported protein (hyp11), unknown function
- PF3D7_0113000: glutamic acid-rich protein
- PF3D7_0113100: surface-associated interspersed protein 1.1 (SURFIN 1.1)
- PF3D7_0113300
- PF3D7_0113900: Plasmodium exported protein (hyp8)
- PF3D7_0114100: Pfmc-2TM Maurer's cleft two transmembrane protein
- PF3D7_0114200: Plasmodium exported protein (hyp4), unknown function exported protein family 3
- PF3D7_0114500: Plasmodium exported protein (hyp10), unknown function
- PF3D7_0114700: rifin PIR protein
- PF3D7_0114800: Plasmodium exported protein (hyp7), unknown function
- PF3D7_0115000: surface-associated interspersed protein 1.3 (SURFIN 1.3)
- PF3D7_0115100: Plasmodium exported protein (PHISTa), unknown function
- PF3D7_0115200: rifin PIR protein
- PF3D7_0115300: rifin
- PF3D7_0115400: stevor PIR protein
- PF3D7_0115500: erythrocyte membrane protein 1 (PfEMP1), pseudogene
- PF3D7_0115700: erythrocyte membrane protein 1, PfEMP1
- PF3D7_0200300: erythrocyte membrane protein 1 (PfEMP1), exon 2
- PF3D7_0200400: stevor PIR protein
- PF3D7_0200500: rifin PIR protein
- PF3D7_0200900
- PF3D7_0201000: rifin PIR protein
- PF3D7_0201100: Plasmodium exported protein, unknown function, fragment
- PF3D7_0201200: PIR protein rifin
- PF3D7_0201400: Plasmodium exported protein (hyp10), unknown function
- PF3D7_0201500: Plasmodium exported protein (hyp9), unknown function
- PF3D7_0202200: EMP1-trafficking protein
- PF3D7_0202300: Plasmodium exported protein (hyp11), unknown function
- PF3D7_0202500: early transcribed membrane protein 2
- PF3D7_0202600: nucleic acid binding protein, putative
- PF3D7_0203200
- PF3D7_0203400: conserved Plasmodium protein, unknown function
- PF3D7_0203600
- PF3D7_0203800: conserved Plasmodium protein, unknown function
- PF3D7_0203900: 5'-3' exonuclease, putative
- PF3D7_0204000: condensin-2 complex subunit h2, putative; caph2
- PF3D7_0204200
- PF3D7_0204300
- PF3D7_0205600: conserved Plasmodium protein, unknown function
- PF3D7_0205800: PH domain-containing protein, putative
- PF3D7_0206100: cysteine desulfuration protein SufE
- PF3D7_0206800: merozoite surface protein 2
- PF3D7_0206900: merozoite surface protein 5
- PF3D7_0207000: merozoite surface protein 4
- PF3D7_0208700: shs2 domain-containing protein, putative
- PF3D7_0208800: protein p22, putative
- PF3D7_0208900: 6-cysteine protein
- PF3D7_0210100: 60S ribosomal protein L37ae, putative
- PF3D7_0210400: 50S ribosomal protein L33, putative
- PF3D7_0210500
- PF3D7_0211100
- PF3D7_0211300: ubiquinol-cytochrome-c reductase complex assembly factor 1, putative
- PF3D7_0211400: beta-ketoacyl-ACP synthase III oxoacyl-ACP synthase FABH
- PF3D7_0211900: pseudouridine synthase
- PF3D7_0212100: conserved Plasmodium protein, unknown function
- PF3D7_0212400: conserved Plasmodium membrane protein, unknown function
- PF3D7_0212500: conserved Plasmodium protein, unknown function
- PF3D7_0212600
- PF3D7_0212700: SRR1-like protein
- PF3D7_0212900: arginyl-trna--protein transferase
- PF3D7_0213000
- PF3D7_0213200: mitochondrial respiratory chain complex ii subunit, putative
- PF3D7_0213800
- PF3D7_0213900: rtr1 domain-containing protein, putative
- PF3D7_0214500
- PF3D7_0214700
- PF3D7_0215200
- PF3D7_0215400: conserved Plasmodium protein, unknown function
- PF3D7_0215500
- PF3D7_0216100: conserved Plasmodium protein, unknown function
- PF3D7_0216200: alba domain-containing protein, putative
- PF3D7_0216500
- PF3D7_0216900: conserved Plasmodium protein, unknown function
- PF3D7_0217200
- PF3D7_0217400
- PF3D7_0217900: thioesterase/thiol ester dehydrase-isomerase, putative
- PF3D7_0219300: conserved Plasmodium protein, unknown function
- PF3D7_0219500: pseudouridine synthase, putative
- PF3D7_0219700: gametocyte exported protein 20 Plasmodium exported protein (PHISTc), unknown function
- PF3D7_0219800: Plasmodium exported protein (PHISTc), unknown function
- PF3D7_0219900: Plasmodium exported protein, unknown function
- PF3D7_0220500: Plasmodium exported protein (hyp2), unknown function
- PF3D7_0220600: Plasmodium exported protein (hyp9), unknown function
- PF3D7_0220700: Plasmodium exported protein (hyp9), unknown function
- PF3D7_0221200: Plasmodium exported protein (hyp15), unknown function
- PF3D7_0221400: PIR protein stevor
- PF3D7_0221600: Plasmodium exported protein, unknown function, pseudogene
- PF3D7_0222500
- PF3D7_0222800: PIR protein stevor
- PF3D7_0223100: PIR protein rifin
- PF3D7_0223200: rifin
- PF3D7_0223300: erythrocyte membrane protein 1 (PfEMP1), exon 2
- PF3D7_0223400: rifin PIR protein
- PF3D7_0223500: erythrocyte membrane protein 1, PfEMP1
- PF3D7_0300600: Plasmodium exported protein, unknown function, fragment
- PF3D7_0300700: rifin
- PF3D7_0300800: rifin PIR protein
- PF3D7_0301400: Plasmodium exported protein, unknown function
- PF3D7_0301600: Plasmodium exported protein (hyp1), unknown function gametocyte exported protein 21
- PF3D7_0301700: Plasmodium exported protein, unknown function
- PF3D7_0301900: conserved Plasmodium protein, unknown function
- PF3D7_0302200: cytoadherence linked asexual protein 3.2
- PF3D7_0302800: RNA-binding protein, putative
- PF3D7_0303100: CLP1 P-loop domain-containing protein.
- PF3D7_0303900: phosphatidylethanolamine-binding protein, putative
- PF3D7_0304000
- PF3D7_0304300: conserved Plasmodium protein, unknown function
- PF3D7_0304700: conserved Plasmodium protein, unknown function
- PF3D7_0304800: conserved Plasmodium membrane protein, unknown function
- PF3D7_0304900: conserved Plasmodium protein, unknown function
- PF3D7_0305200: grip domain-containing protein, putative
- PF3D7_0305300: transporter, putative
- PF3D7_0305400: conserved Plasmodium protein, unknown function
- PF3D7_0305900
- PF3D7_0306000: cytochrome b-c1 complex subunit 8, putative
- PF3D7_0306500: Cytochrome c oxidase subunit 6C, putative
- PF3D7_0306600: ATP synthase-associated protein, putative, ATPTG17
- PF3D7_0307500: spindle and kinetochore-associated protein 2, putative
- PF3D7_0307600
- PF3D7_0308100: zinc finger protein, putative
- PF3D7_0308700: conserved Plasmodium protein, unknown function
- PF3D7_0308800
- PF3D7_0309100
- PF3D7_0309900
- PF3D7_0310300: phosphoglycerate mutase, putative
- PF3D7_0311500: conserved Plasmodium protein, unknown function
- PF3D7_0311800: ATP synthase F0 subunit d-like protein, putative
- PF3D7_0311900: heptatricopeptide repeat-containing protein, putative
- PF3D7_0312000
- PF3D7_0312500: apicomplexan amino acid transporter apiat10
- PF3D7_0312900: hypothetical protein
- PF3D7_0313000: conserved Plasmodium protein, unknown function
- PF3D7_0313400: conserved Plasmodium protein, unknown function
- PF3D7_0313700: conserved Plasmodium protein, unknown function
- PF3D7_0313800
- PF3D7_0313900
- PF3D7_0314100: vesicle transport v-SNARE protein, putative
- PF3D7_0314300: DER1-like protein
- PF3D7_0314500
- PF3D7_0314600
- PF3D7_0314800: conserved Plasmodium protein, unknown function
- PF3D7_0314900: conserved Plasmodium membrane protein, unknown function
- PF3D7_0315700: conserved Plasmodium membrane protein, unknown function
- PF3D7_0316100: ribosomal protein l27, mitochondrial, putative
- PF3D7_0316200: conserved Plasmodium protein, unknown function
- PF3D7_0317100: 6-cysteine protein
- PF3D7_0317400: DNA replication complex gins protein, putative
- PF3D7_0318300: conserved Plasmodium protein, unknown function
- PF3D7_0318700: conserved plasmodium protein, unknown function
- PF3D7_0319800: conserved Plasmodium protein, unknown function
- PF3D7_0319900: conserved Plasmodium protein, unknown function
- PF3D7_0320500: nicotinamidase, putative
- PF3D7_0320700: signal peptidase complex subunit SPC2, putative
- PF3D7_0321000: conserved Plasmodium protein, unknown function
- PF3D7_0321800: WD repeat-containing protein, putative
- PF3D7_0322100: mRNA-capping enzyme subunit beta
- PF3D7_0322200: conserved Plasmodium protein, unknown function
- PF3D7_0322800
- PF3D7_0323500: survival motor neuron-like protein
- PF3D7_0323600: bsd domain-containing protein, putative
- PF3D7_0324000: exported protein family 1
- PF3D7_0324100: Pfmc-2TM Maurer's cleft two transmembrane protein
- PF3D7_0324200: Plasmodium exported protein (hyp4), unknown function exported protein family 3
- PF3D7_0324300: Plasmodium exported protein (hyp5), unknown function exported protein family 4
- PF3D7_0324500: rifin
- PF3D7_0324600: PIR protein stevor
- PF3D7_0324800: rifin
- PF3D7_0324900: erythrocyte membrane protein 1, PfEMP1
- PF3D7_0400400: erythrocyte membrane protein 1, PfEMP1
- PF3D7_0400700: PIR protein rifin
- PF3D7_0400800: PIR protein stevor
- PF3D7_0400900: rifin
- PF3D7_0401200: rifin
- PF3D7_0401300: rifin
- PF3D7_0402000: Plasmodium exported protein (PHISTa), unknown function
- PF3D7_0402400: Plasmodium exported protein, unknown function gametocyte exported protein 18
- PF3D7_0402900: probable protein, unknown function
- PF3D7_0403200: pre-mRNA splicing factor, putative
- PF3D7_0403300: conserved Plasmodium protein, unknown function
- PF3D7_0403400
- PF3D7_0403600
- PF3D7_0404100: AP2 domain transcription factor AP2-SP2, putative
- PF3D7_0404300: conserved Plasmodium protein, unknown function
- PF3D7_0404400: 6-cysteine protein p36
- PF3D7_0404800: sporozoite-specific protein s10, putative
- PF3D7_0405600: conserved Plasmodium membrane protein, unknown function
- PF3D7_0405700: lysine decarboxylase, putative
- PF3D7_0405900: apical sushi protein
- PF3D7_0406000: conserved Plasmodium protein, unknown function
- PF3D7_0406200: parasitophorous vacuole membrane protein s16; sexual stage-specific protein s16
- PF3D7_0406700: klraq domain-containing protein, putative
- PF3D7_0407000: conserved Plasmodium protein, unknown function
- PF3D7_0407100: methyltransferase, putative
- PF3D7_0407300: transcription factor, putative
- PF3D7_0407400
- PF3D7_0407700
- PF3D7_0408200: conserved Plasmodium protein, unknown function
- PF3D7_0408400: conserved Plasmodium protein, unknown function
- PF3D7_0408600: sporozoite invasion-associated protein 1
- PF3D7_0408700: perforin-like protein 1
- PF3D7_0409000: conserved Plasmodium protein, unknown function
- PF3D7_0410000: erythrocyte vesicle protein 1
- PF3D7_0410500
- PF3D7_0410800: conserved Plasmodium protein, unknown function
- PF3D7_0410900: conserved Plasmodium protein, unknown function
- PF3D7_0411000: conserved Plasmodium protein, unknown function
- PF3D7_0411200: pp-loop family protein, putative
- PF3D7_0411700
- PF3D7_0411800
- PF3D7_0412000: LITAF-like zinc finger protein, putative
- PF3D7_0412700: erythrocyte membrane protein 1, PfEMP1
- PF3D7_0413100: erythrocyte membrane protein 1, PfEMP1
- PF3D7_0413200: PIR protein rifin
- PF3D7_0413300: rifin
- PF3D7_0413700: lysine decarboxylase-like protein, putative
- PF3D7_0414100
- PF3D7_0414600: acylated pleckstrin-homology domain-containing protein, putative
- PF3D7_0414800
- PF3D7_0415200: conserved Plasmodium protein, unknown function
- PF3D7_0415700
- PF3D7_0416000: RNA-binding protein, putative
- PF3D7_0416200: prkr-interacting protein 1, putative
- PF3D7_0416600: prohibitin-like protein phbl, putative
- PF3D7_0416700: CDGSH iron-sulfur domain-containing protein, putative
- PF3D7_0416900
- PF3D7_0417000: conserved Plasmodium protein, unknown function
- PF3D7_0417400: conserved Plasmodium protein, unknown function
- PF3D7_0417700
- PF3D7_0418300: conserved Plasmodium protein, unknown function
- PF3D7_0418400: lsm domain-containing protein, putative
- PF3D7_0419100
- PF3D7_0419400: conserved Plasmodium protein, unknown function
- PF3D7_0419500: conserved Plasmodium membrane protein, unknown function
- PF3D7_0420200: holo-[acyl-carrier-protein] synthase, putative
- PF3D7_0420300: AP2 domain transcription factor
- PF3D7_0420400: ribosome-recycling factor
- PF3D7_0420500: conserved Plasmodium protein, unknown function
- PF3D7_0420600
- PF3D7_0420700: erythrocyte membrane protein 1, PfEMP1
- PF3D7_0421100: erythrocyte membrane protein 1, PfEMP1
- PF3D7_0421300: erythrocyte membrane protein 1, PfEMP1
- PF3D7_0421800
- PF3D7_0421900: conserved Plasmodium protein, unknown function
- PF3D7_0422600
- PF3D7_0422800: serpentine receptor 12, putative
- PF3D7_0423200: BSD-domain protein, putative
- PF3D7_0423400: apical asparagine-rich protein AARP
- PF3D7_0423500: glideosome associated protein with multiple membrane spans 2
- PF3D7_0423700: early transcribed membrane protein 4
- PF3D7_0423900: probable protein, unknown function
- PF3D7_0424100: reticulocyte binding protein homologue 5
- PF3D7_0424200: reticulocyte binding protein homologue 4
- PF3D7_0424400: surface-associated interspersed protein 4.2 (SURFIN 4.2)
- PF3D7_0424600: plasmodium exported protein (phistb)
- PF3D7_0424800: Plasmodium exported protein (PHISTb), unknown function
- PF3D7_0424900: Plasmodium exported protein (PHISTa), unknown function
- PF3D7_0425100: Plasmodium exported protein (hyp6), unknown function
- PF3D7_0425200: Plasmodium exported protein (hyp15), unknown function
- PF3D7_0425400: Plasmodium exported protein (PHISTa), unknown function
- PF3D7_0425500: PIR protein stevor
- PF3D7_0425700: rifin PIR protein
- PF3D7_0425900: PIR protein rifin
- PF3D7_0500100: erythrocyte membrane protein 1, PfEMP1
- PF3D7_0500400: rifin
- PF3D7_0500500: PIR protein rifin
- PF3D7_0501000: Plasmodium exported protein, unknown function
- PF3D7_0501900: trafficking protein particle complex subunit 13, putative
- PF3D7_0502100: HCNGP-like protein
- PF3D7_0502300
- PF3D7_0502500: conserved Plasmodium protein, unknown function
- PF3D7_0502700: conserved Plasmodium protein, unknown function
- PF3D7_0503000: 50S ribosomal protein L28, apicoplast, putative
- PF3D7_0503100: 4-diphosphocytidyl-2-C-methyl-D-erythritol kinase, putative
- PF3D7_0503900
- PF3D7_0504300
- PF3D7_0504500: molo1 domain-containing protein, putative
- PF3D7_0505600
- PF3D7_0505900: mediator of RNA polymerase II transcription subunit 11,
- PF3D7_0506000: conserved Plasmodium protein, unknown function
- PF3D7_0506300
- PF3D7_0507000
- PF3D7_0507300: subtilisin-like ookinete protein SOPT
- PF3D7_0508000: 6-cysteine protein
- PF3D7_0508600
- PF3D7_0509300: conserved Plasmodium protein, unknown function
- PF3D7_0509500: ERCC4 domain-containing protein, putative
- PF3D7_0509700
- PF3D7_0510000: conserved Plasmodium protein, unknown function
- PF3D7_0510300: stripes inner membrane complex protein, putative
- PF3D7_0511100
- PF3D7_0511600: apical rhoptry neck protein
- PF3D7_0512100
- PF3D7_0512400
- PF3D7_0513000: conserved Plasmodium protein, unknown function
- PF3D7_0513100: conserved Plasmodium protein, unknown function
- PF3D7_0513500: mitochondrial import inner membrane translocase subunit TIM16, putative
- PF3D7_0513700: secreted ookinete protein, putative 6-cysteine protein
- PF3D7_0513900: conserved Plasmodium protein, unknown function
- PF3D7_0514100: ATP-dependent DNA helicase UvrD
- PF3D7_0514500: conserved Plasmodium membrane protein, unknown function
- PF3D7_0514800: inositol polyphosphate multikinase, putative
- PF3D7_0515500: gametogenesis essential protein 1, putative, gep1
- PF3D7_0515600: gamete egress protein gep
- PF3D7_0515700: glideosome-associated protein 40, putative
- PF3D7_0516000: RAP protein, putative
- PF3D7_0516800: AP2 domain transcription factor AP2-O2, putative
- PF3D7_0517100
- PF3D7_0517200: conserved Plasmodium protein, unknown function
- PF3D7_0517800: apicortin
- PF3D7_0518800: secreted ookinete protein, putative
- PF3D7_0518900: conserved Plasmodium protein, unknown function
- PF3D7_0519600: zinc finger protein, putative
- PF3D7_0519700: FOP domain-containing protein, putative
- PF3D7_0519900
- PF3D7_0520400: single-stranded DNA-binding protein, putative
- PF3D7_0520500: phosphomethylpyrimidine kinase, putative
- PF3D7_0520800: conserved Plasmodium protein, unknown function
- PF3D7_0521000
- PF3D7_0521100: conserved Plasmodium protein, unknown function
- PF3D7_0521200
- PF3D7_0521400: conserved Plasmodium protein, unknown function
- PF3D7_0521900: conserved Plasmodium protein, unknown function
- PF3D7_0522000: conserved Plasmodium protein, unknown function
- PF3D7_0522100: conserved Plasmodium protein, unknown function
- PF3D7_0522200: transcription initiation factor TFIID subunit 10, putative
- PF3D7_0522400: conserved Plasmodium protein, unknown function
- PF3D7_0523200: heptatricopeptide repeat-containing protein, putative
- PF3D7_0523300: COX18 cytochrome c oxidase subunit apicox18, putative
- PF3D7_0523900: merc domain-containing protein, putative
- PF3D7_0524300
- PF3D7_0524500: conserved Plasmodium protein, unknown function
- PF3D7_0524600: 50S ribosomal protein L12, apicoplast, putative
- PF3D7_0524700: mitochondrial import receptor subunit TOM22, putative
- PF3D7_0525500: WD repeat-containing protein, putative
- PF3D7_0525600: RNA methyltransferase, putative
- PF3D7_0525700
- PF3D7_0526100
- PF3D7_0526700
- PF3D7_0527400
- PF3D7_0528000: proteasome maturation factor UMP1, putative
- PF3D7_0528600
- PF3D7_0529300: apicoplast TIC22 protein
- PF3D7_0529400: conserved Plasmodium protein, unknown function
- PF3D7_0530000
- PF3D7_0530500: conserved Plasmodium membrane protein, unknown function
- PF3D7_0531000: surf1 domain-containing protein, putative
- PF3D7_0531300
- PF3D7_0531400: g-patch domain-containing protein, putative
- PF3D7_0532300: Plasmodium exported protein (PHISTb), unknown function
- PF3D7_0532400: lysine-rich membrane-associated PHISTb protein
- PF3D7_0532600: Plasmodium exported protein, unknown function
- PF3D7_0532900: PIR protein rifin
- PF3D7_0600600: erythrocyte membrane protein 1 (PfEMP1), exon 2
- PF3D7_0600700: rifin PIR protein
- PF3D7_0601000: exported protein family 4 Plasmodium exported protein (hyp5), unknown function
- PF3D7_0601100: exported protein family 3 Plasmodium exported protein (hyp4), unknown function
- PF3D7_0601200: Pfmc-2TM Maurer's cleft two transmembrane protein
- PF3D7_0601300: exported protein family 1
- PF3D7_0601600: tetratricopeptide repeat protein, putative
- PF3D7_0602000: zinc finger protein, putative
- PF3D7_0602300
- PF3D7_0602900
- PF3D7_0603100: RNA-binding protein, putative
- PF3D7_0603500: cation/H+ antiporter CAX
- PF3D7_0603900: conserved Plasmodium protein, unknown function
- PF3D7_0604400: conserved Plasmodium protein, unknown function
- PF3D7_0604700: glyoxalase I-like protein gilp
- PF3D7_0604800: RAP protein, putative
- PF3D7_0605200: acylphosphatase, putative
- PF3D7_0605700
- PF3D7_0606100: RNA-binding protein, putative
- PF3D7_0606300
- PF3D7_0606400
- PF3D7_0606600
- PF3D7_0606800: VFT protein
- PF3D7_0607700: conserved Plasmodium protein, unknown function
- PF3D7_0607900: conserved Plasmodium protein, unknown function
- PF3D7_0608200
- PF3D7_0608300: heptatricopeptide repeat-containing protein, putative
- PF3D7_0608310: sorting assembly machinery 50 kDa subunit, putative
- PF3D7_0608400: respiratory chain complex 4 associated protein 4
- PF3D7_0608600: conserved Plasmodium protein, unknown function
- PF3D7_0608900
- PF3D7_0609200: citrate synthase-like protein, putative
- PF3D7_0609400: mitochondrial cardiolipin synthase, putative
- PF3D7_0609500
- PF3D7_0609700: kelch13 interaction candidate kic6
- PF3D7_0610700
- PF3D7_0611100: succinate dehydrogenase subunit 3, putative
- PF3D7_0611200: ap2 domain transcription factor ap2-exp2
- PF3D7_0611300: ATP synthase-associated protein, putative, ATPTG2
- PF3D7_0611500: conserved Plasmodium protein, unknown function
- PF3D7_0611600: basal complex transmembrane protein 1
- PF3D7_0612000: conserved Plasmodium protein, unknown function
- PF3D7_0612400
- PF3D7_0612500
- PF3D7_0612700: 6-cysteine protein p12
- PF3D7_0613000: conserved Plasmodium protein, unknown function
- PF3D7_0613200
- PF3D7_0613400: 50s ribosomal protein l18, apicoplast, putative
- PF3D7_0613600
- PF3D7_0614000: thiamine-phosphate synthase, putative
- PF3D7_0614100: filamin domain-containing protein, putative
- PF3D7_0614300: major facilitator superfamily-related transporter, MFR1
- PF3D7_0614400: pre-mRNA-splicing factor CWF7, putative
- PF3D7_0614600: conserved Plasmodium protein, unknown function
- PF3D7_0614700: f-box protein fbxo6, putative
- PF3D7_0615000
- PF3D7_0615100: enoyl-acyl carrier reductase
- PF3D7_0615200: conserved Plasmodium protein, unknown function
- PF3D7_0616300: conserved Plasmodium protein, unknown function
- PF3D7_0616400: conserved Plasmodium protein, unknown function
- PF3D7_0616700: ras GTPAse, putative
- PF3D7_0616900: conserved Plasmodium protein, unknown function
- PF3D7_0617000: mitochondrial import receptor subunit TOM40, putative
- PF3D7_0617200: bfr1 domain-containing protein, putative
- PF3D7_0617300: RNA-binding protein, putative
- PF3D7_0617400: erythrocyte membrane protein 1, PfEMP1
- PF3D7_0617600: PIR protein stevor
- PF3D7_0617700: rifin PIR protein
- PF3D7_0618000: conserved Plasmodium membrane protein, unknown function
- PF3D7_0618100
- PF3D7_0618400: lmbr1 domain-containing protein, putative
- PF3D7_0618600: rhomboid protease ROM10
- PF3D7_0618800: heptatricopeptide repeat-containing protein, putative
- PF3D7_0618900: phosphatidylinositol N-acetylglucosaminyltransferase subunit GPI1
- PF3D7_0619100
- PF3D7_0619200
- PF3D7_0619300
- PF3D7_0619600
- PF3D7_0620000: PIMMS43 protein
- PF3D7_0620100: ATP synthase-associated protein, ATPTG12
- PF3D7_0620200
- PF3D7_0620300
- PF3D7_0620700: DnaJ protein, putative
- PF3D7_0621100: conserved Plasmodium protein, unknown function
- PF3D7_0621200: pyridoxine biosynthesis protein PDX1
- PF3D7_0621400: Pf77 protein inner membrane complex protein 1j, putative
- PF3D7_0621500
- PF3D7_0621700
- PF3D7_0622100: conserved Plasmodium protein, unknown function
- PF3D7_0622300: vacuolar transporter chaperone, putative
- PF3D7_0622400
- PF3D7_0622500: RNA methyltransferase, putative
- PF3D7_0622600: cytochrome b-c1 complex subunit 9, putative
- PF3D7_0622700
- PF3D7_0623000: chorismate synthase
- PF3D7_0623400: mei2-like RNA-binding protein, putative, mei2
- PF3D7_0624100: conserved Plasmodium protein, unknown function
- PF3D7_0624200: surp domain-containing protein, putative
- PF3D7_0624300: CPW-WPC family protein
- PF3D7_0624400
- PF3D7_0624800
- PF3D7_0625200
- PF3D7_0625700
- PF3D7_0625800
- PF3D7_0625900
- PF3D7_0626200: conserved Plasmodium protein, unknown function
- PF3D7_0626600
- PF3D7_0627000: conserved Plasmodium protein, unknown function
- PF3D7_0627200: myosin light chain, putative
- PF3D7_0628000: 6-pyruvoyltetrahydropterin synthase
- PF3D7_0628400: protease, putative
- PF3D7_0628500: conserved Plasmodium protein, unknown function
- PF3D7_0628700: conserved Plasmodium protein, unknown function
- PF3D7_0628900: RAP protein, putative
- PF3D7_0629000: Glucosamine-6P N-acetyltransferase
- PF3D7_0629600: Ribosomal RNA-processing protein 7
- PF3D7_0630000: CPW-WPC family protein, putative
- PF3D7_0630100: alpha/beta hydrolase, putative
- PF3D7_0630200: secreted ookinete protein, putative
- PF3D7_0630400
- PF3D7_0630700: bifunctional methylenetetrahydrofolate dehydrogenase/cyclohydrolase, putative
- PF3D7_0630800
- PF3D7_0631000: tetratricopeptide repeat protein, putative
- PF3D7_0631100: Plasmodium exported protein (PHISTb), unknown function
- PF3D7_0631300: exported protein family 1
- PF3D7_0631400: Pfmc-2TM Maurer's cleft two transmembrane protein
- PF3D7_0631500: Plasmodium exported protein (hyp4), unknown function exported protein family 3
- PF3D7_0631600: Plasmodium exported protein (hyp5), unknown function exported protein family 4
- PF3D7_0631800: rifin
- PF3D7_0631900: stevor PIR protein
- PF3D7_0632000: rifin
- PF3D7_0632100: rifin
- PF3D7_0632200: rifin
- PF3D7_0632300: PIR protein rifin
- PF3D7_0632400: rifin
- PF3D7_0632500: erythrocyte membrane protein 1, PfEMP1
- PF3D7_0632700: rifin
- PF3D7_0700200: PIR protein rifin
- PF3D7_0700500: rifin
- PF3D7_0700800: Pfmc-2TM Maurer's cleft two transmembrane protein
- PF3D7_0701100: rifin
- PF3D7_0701500: Plasmodium exported protein (hyp4), unknown function exported protein family 3
- PF3D7_0701600: Pfmc-2TM Maurer's cleft two transmembrane protein
- PF3D7_0701800: PIR protein rifin
- PF3D7_0701900: Plasmodium exported protein, unknown function
- PF3D7_0702000: Plasmodium exported protein (hyp12), unknown function
- PF3D7_0702200: lysophospholipase lpl20
- PF3D7_0702300: sporozoite threonine and asparagine-rich protein
- PF3D7_0702400: small exported membrane protein 1
- PF3D7_0702500: Plasmodium exported protein, unknown function
- PF3D7_0702900: centrin, putative
- PF3D7_0703000: conserved Plasmodium protein, unknown function
- PF3D7_0703300
- PF3D7_0703400
- PF3D7_0703600: conserved Plasmodium protein, unknown function
- PF3D7_0703700
- PF3D7_0703900: conserved Plasmodium membrane protein, unknown function
- PF3D7_0704000: conserved Plasmodium membrane protein, unknown function
- PF3D7_0704700: phosphopantetheine adenylyltransferase, putative
